OR5K2 (Homo sapiens): relations recorded in Comparative Toxicogenomics Database
Gene-to-gene relations here were derived automatically, often by joining two papers through a shared chemical. They need not mean that one gene acts on the other.

OR5K2 is affected by 2-palmitoylglycerol [PMID 37199045]; CGP 52608 [PMID 28238834]; Resveratrol [PMID 23557933]; aflatoxin B1 [PMID 27153756]; benzo[a]pyrene [PMID 27901495]; bisphenol A [PMID 31601247].
OR5K2 is in a complex with RORA.